Metabolic pathway of fungal nucleotides and changes in differential metabolites in P
Metabolic Response of Pleurotus ostreatus to Continuous Heat Stress. Zhiyu Yan, et al. Front Microbiol. 2019;10:3148. PMC6990131, F4

Metabolic pathway of fungal nucleotides and changes in differential metabolites in P. ostreatus under heat stress.

Possible Homo sapiens genes, matched automatically to the figure's text: NT5C2, MFAP1, EMP2, BRAP, MATN1
